CLDN4 (Homo sapiens): relations recorded in PhosphoSitePlus

CLDN4 has its phosphorylation controlled by EPHA2 [PMID 16236711, 21499296, 22322096, 24719451, 25159151, 27251275]; PRKCA [PMID 18786529, 23911959].